Long-Chain-Aldehydes (cpd27421) in ModelSEED biochemistry

formula C13H25OR, charge 0; SMILES *CCCCCCCCCCCCC=O

Synonyms: a long-chain aldehyde

MetaCyc Long-Chain-Aldehydes

Formed in:
- O2 + Long-chain-alcohols <=> H2O2 + Long-Chain-Aldehydes (rxn20052, EC 1.1.3.20)
Consumed in:
- H2O + NAD + Long-Chain-Aldehydes <=> NADH + 2 H+ + Long-Chain-Carboxylates (rxn20053, EC 1.2.1.48)
- NADP + CoA + Long-Chain-Aldehydes <=> NADPH + H+ + Fatty-Acyl-CoA (rxn20054, EC 1.2.1.50)
- ACP + Long-Chain-Aldehydes + NAD-P-OR-NOP <=> H+ + Long-Chain-Acyl-ACPs + NADH-P-OR-NOP (rxn22064, EC 1.2.1.80)
- 2 NADPH + O2 + H+ + Long-Chain-Aldehydes <=> H2O + 2 NADP + Formate + Alkanes (rxn23516, EC 4.1.99.5)
- NAD + CoA + Long-Chain-Aldehydes <=> NADH + H+ + Fatty-Acyl-CoA (rxn23520, EC 1.2.1.-)
- H2O + Long-Chain-Aldehydes <=> Formate + H+ + Alkanes (rxn23528, EC 4.1.99.-)
- Long-Chain-Aldehydes <=> CO + Alkanes (rxn23538, EC 4.1.99.-)
- NADH + H+ + Long-Chain-Aldehydes <=> NAD + Long-chain-alcohols (rxn23550, EC 1.2.1.-)
- H2O + NAD + Long-Chain-Aldehydes <=> NADH + 2 H+ + Long-Chain-Fatty-Acids (rxn40801, EC 1.2.1.48)
- NAD + CoA + Long-Chain-Aldehydes <=> NADH + H+ + Long-Chain-Acyl-CoAs (rxn41007)
- NADP + CoA + Long-Chain-Aldehydes <=> NADPH + H+ + Long-Chain-Acyl-CoAs (rxn42704, EC 1.2.1.50)
- NADP + L-Cysteine-Desulfurases + Long-Chain-Aldehydes <=> NADPH + H+ + LuxE-long-chain-fatty-acyl-L-cysteine (rxn43628)
- O2 + FMNH2 + Long-Chain-Aldehydes <=> H2O + FMN + H+ + hn + Long-Chain-Fatty-Acids (rxn46291, EC 1.14.14.3)
- 2 NADPH + O2 + H+ + Long-Chain-Aldehydes <=> H2O + 2 NADP + Formate + Long-Chain-Alkanes (rxn57611)
- Long-Chain-Aldehydes <=> CO + Long-Chain-Alkanes (rxn60669)